Organism: Homo sapiens

Receptors in cell-cell communication lists:
1. GNAI2 (Guanine nucleotide-binding protein G(i) subunit alpha-2): listed by Baccin 2019 (via LIANA), OmniPath ligrecextra; most lists have ligand and receptor the other way round; PMID 7887906

Ligand: ADRA2A
Protein name: Alpha-2A adrenergic receptor